Text mining of the figure suggests these Homo sapiens genes: LRP6, SMO, SUFU, CTNNB1, SMAD4, SMAD3, SMAD2, ADA, COL1A1, COL3A1, SAV1, RHO, MST1, HEY1, HES1, HEY2
Text mining of the figure suggests these Mus musculus genes: Lrp6, Smo, Sufu, Ctnnb1, Smad4, Smad3, Smad2, Ada, Col1a1, Col3a1, Sav1, Rho, Mst1, Hey1, Hes1, Hey2

Caption: Intracellular signaling pathways driving HSC activation. A panoply of signals drive HSC activation, including TGF-β/SMAD pathway, Notch signaling, Wnt/β-catenin signaling, Hedgehog signaling and Hippo signaling, with complex crosstalk between them. HSC, hepatic stellate cell; Hh, hedgehog; Ptch1, patched 1; Smo, smoothened; Sufu, suppressor of fused; Gli, glioma-associated oncogene homolog; OPN, osteopontin; TCF, T lymphocyte factor; LEF, lymphocyte enhancer factor; LRP6, low-density lipoprotein receptor 6; DVL, disheveled; SMAD, small mother against decapentaplegic; α-SMA, α-smooth muscle actin; col1a1, collagen I α-1; TGF-β,transforming growth factor β; Sav1, Salvador family WW domain containing protein 1; MST1/2, mammalian STE20-like protein kinase 1 and 2; LATS1/2, large tumor suppressor kinase 1 and 2; Mob, monopolar spindle-one-binder protein; YAP, yes-associated protein; TAZ, transcriptional coactivator with PDZ-binding motif; TEAD, TEA domain transcription factor; CTGF, connective tissue growth factor; PDGF, platelet derived growth factor; NICD, Notch intracellular domain; CSL, CBF-1, Suppressor of hairless, Lag-2; Hes, hairy/enhancer of split ; Hey, hairy/enhancer of split related with YRPW motif.
Paper: Extra- and Intra-Cellular Mechanisms of Hepatic Stellate Cell Activation. Yufei Yan, et al. Biomedicines. 2021 Aug;9(8):1014. PMC8391653, F2
Pathway figure: Extra- and Intra-Cellular Mechanisms of Hepatic Stellate Cell Activation
